RHEA:34299: 2'-deamino-2'-hydroxyneamine transaminase

Enzyme classification: EC 2.6.1.94, 2'-deamino-2'-hydroxyneamine transaminase
Equation: 2'-deamino-2'-hydroxyneamine + 2-oxoglutarate = 2'-deamino-2'-hydroxy-6'-dehydroparomamine + L-glutamate
Left side:
- 2'-deamino-2'-hydroxyneamine [2'-deamino-2'-hydroxyneamine(3+)]: CHEBI:67213; formula C12H28N3O7, charge 3; SMILES [NH3+]C[C@H]1O[C@H](O[C@H]2[C@H](O)[C@@H](O)[C@H]([NH3+])C[C@@H]2[NH3+])[C@H](O)[C@@H](O)[C@@H]1O
- 2-oxoglutarate [2-oxoglutarate(2−)]: CHEBI:16810; formula C5H4O5, charge -2; SMILES O=C([O-])CCC(=O)C(=O)[O-]
Right side:
- 2'-deamino-2'-hydroxy-6'-dehydroparomamine [2'-deamino-2'-hydroxy-6'-dehydroparomamine(2+)]: CHEBI:67214; formula C12H24N2O8, charge 2; SMILES [NH3+][C@@H]1C[C@H]([NH3+])[C@@H](O[C@H]2O[C@H](C=O)[C@@H](O)[C@H](O)[C@H]2O)[C@H](O)[C@H]1O
- L-glutamate [L-glutamate(1−)]: CHEBI:29985; formula C5H8NO4, charge -1; SMILES [NH3+][C@@H](CCC(=O)[O-])C(=O)[O-]
Reaction SMILES (left to right): [NH3+]C[C@H]1O[C@H](O[C@H]2[C@H](O)[C@@H](O)[C@H]([NH3+])C[C@@H]2[NH3+])[C@H](O)[C@@H](O)[C@@H]1O.O=C([O-])CCC(=O)C(=O)[O-]>>[NH3+][C@@H]1C[C@H]([NH3+])[C@@H](O[C@H]2O[C@H](C=O)[C@@H](O)[C@H](O)[C@H]2O)[C@H](O)[C@H]1O.[NH3+][C@@H](CCC(=O)[O-])C(=O)[O-]
Status: approved, chemically balanced.
Cross-references: KEGG R10094; MetaCyc RXN-13127

Enzymes curated in Swiss-Prot (1 proteins, 1 organisms):
- Streptomyces kanamyceticus: kacL, 2'-deamino-2'-hydroxyneamine transaminase (Q6L741; experimental; PMID:21983602)

Literature: PMID:19219581, PMID:21983602
